Organism: Pseudomonas fluorescens (strain ATCC BAA-477 / NRRL B-23932 / Pf-5)

Sub-pathway: protoheme from protoporphyrin-IX
Step 1 of 1: Ferrochelatase, gene hemH (PFL_5141), UniProt Q4K6B3, EC 4.98.1.1
  heme b + 2 H(+) = protoporphyrin IX + Fe(2+) [RHEA:22584]
  Location: Cytoplasm
  Function: Catalyzes the ferrous insertion into protoporphyrin IX.
  Evidence for the pathway: by sequence model

Pathway: protoheme biosynthesis (porphyrin-containing compound metabolism) in Pseudomonas fluorescens (strain ATCC BAA-477 / NRRL B-23932 / Pf-5).
